MNXR152265: ceramide glucosyltransferase

Reaction: UDP (MNXM1102130) + Glucosylceramide (MNXM728864) = N-Acylsphingosine (MNXM1105908) + UDP-D-glucose (MNXM739642)
Not balanced or not checked.
Compounds:
- UDP (MNXM1102130; keggG:G10619)
- Glucosylceramide (MNXM728864; keggG:G10238)
- N-Acylsphingosine (MNXM1105908; keggC:C00195), C19H36NO3*, charge 0, SMILES [*]C(=O)N[C@@H](CO)[C@H](O)/C=C/CCCCCCCCCCCCC
- UDP-D-glucose (MNXM739642; keggG:G10608)
EC numbers: 2.4.1.80 (ceramide glucosyltransferase)

The same reaction in each source database:
- KEGG R06275: UDP-D-glucose + N-Acylsphingosine <=> UDP + Glucosylceramide
